Caption: Effect of melatonin on the TGF-β signaling. TGF-β can signal via the canonical Smad proteins or in a Smads-independent manner. The specific course of the signaling pathway induced by the active TGF-β ligand depends on a series of phosphorylation of protein signal transducers. Intracellular levels of ROS are elevated after treatment with TGF-β1, while their presence ensures proper regulation of its signaling cascades. The hormone melatonin suppresses the TGF-β pathway due to its intracellular redox-status-altering properties, as evidenced by the effective reduction in ROS generation. Moreover, the inhibitory effect of melatonin is independent of its membrane receptor mechanisms. Indirectly, melatonin may interfere with many cellular processes coordinated by TGF-β-induced genes and intracellular ROS levels [158,159,160,161,162,163,164,165,166,167].
Paper: Melatonin and TGF-β-Mediated Release of Extracellular Vesicles. Klaudia Piekarska, et al. Metabolites. 2023 Apr;13(4). PMC10142249, F1
Pathway figure: Effect of melatonin on the TGFB signaling
